adenosylcobalamin salvage from cobalamin (MetaCyc pathway; reactions matched in BKMS-react)

1. cob(I)alamin + [oxidized flavoprotein] + H+ = cob(II)alamin + [reduced flavoprotein]
   enzyme: no enzyme assigned
   note: natural substrates, generic, protein
   ids: MetaCyc RXN-19341
2. cob(II)alamin + [corrinoid adenosyltransferase] = cob(II)alamin-[corrinoid adenosyltranferase]
   enzyme: no enzyme assigned
   note: natural substrates, protein
   ids: MetaCyc RXN-19340
3. cob(II)alamin-[corrinoid adenosyltranferase] + [reduced flavoprotein] = cob(I)alamin-[corrinoid adenosyltranferase] + [oxidized flavoprotein] + H+
   enzyme: no enzyme assigned
   note: natural substrates, generic, protein
   ids: MetaCyc RXN-19334
4. cob(I)alamin-[corrinoid adenosyltranferase] + ATP + H+ = adenosylcob(III)alamin-[corrinoid adenosyltranferase] + triphosphate
   enzyme: no enzyme assigned
   note: natural substrates, protein
   ids: MetaCyc COBALADENOSYLTRANS-RXN
5. adenosylcob(III)alamin-[corrinoid adenosyltranferase] = adenosylcobalamin + [corrinoid adenosyltransferase]
   enzyme: no enzyme assigned
   note: natural substrates, protein
   ids: MetaCyc RXN-19366
Gene names in square brackets are Swiss-Prot proteins with that EC number.